Reaction: 5-(5-Phospho-D-ribosylaminoformimino)-1-(5-phosphoribosyl)-imidazole-4-carboxamide <-> N-(5'-Phospho-D-1'-ribulosylformimino)-5-amino-1-(5''-phospho-D-ribosyl)-4-imidazolecarboxamide (SABIO-RK)

Escherichia coli: 1-(5-phosphoribosyl)-5-[(5-phosphoribosylamino)methylideneamino]imidazole-4-carboxamide isomerase (EC 5.3.1.16), hisA (P10371). Source: Two (betaalpha)(8)-barrel enzymes of histidine and tryptophan biosynthesis have similar reaction mechanisms and common strategies for protecting their labile substrates (PMID 12356303).
  5-(5-Phospho-D-ribosylaminoformimino)-1-(5-phosphoribosyl)-imidazole-4-carboxamide => N-(5'-Phospho-D-1'-ribulosylformimino)-5-amino-1-(5''-phospho-D-ribosyl)-4-imidazolecarboxamide; rate law Michaelis-Menten; recombinant; pH 7.5, 25 °C; Km(5-(5-Phospho-D-ribosylaminoformimino)-1-(5-phosphoribosyl)-imidazole-4-carboxamide) 1.6e-06 M, kcat 4.9 s^-1, kcat/Km(5-(5-Phospho-D-ribosylaminoformimino)-1-(5-phosphoribosyl)-imidazole-4-carboxamide) 3.1e+06 M^-1 s^-1
  5-(5-Phospho-D-ribosylaminoformimino)-1-(5-phosphoribosyl)-imidazole-4-carboxamide => N-(5'-Phospho-D-1'-ribulosylformimino)-5-amino-1-(5''-phospho-D-ribosyl)-4-imidazolecarboxamide; rate law Michaelis-Menten; recombinant; pH 7.5, 37 °C; kcat/Km(5-(5-Phospho-D-ribosylaminoformimino)-1-(5-phosphoribosyl)-imidazole-4-carboxamide) 7.9e+06 M^-1 s^-1, Km(5-(5-Phospho-D-ribosylaminoformimino)-1-(5-phosphoribosyl)-imidazole-4-carboxamide) 1.8e-06 M, kcat 14.3 s^-1
Streptomyces coelicolor: 1-(5-phosphoribosyl)-5-[(5-phosphoribosylamino)methylideneamino]imidazole-4-carboxamide isomerase (EC 5.3.1.16), priA (P16250). Source: Two-fold repeated (betaalpha)4 half-barrels may provide a molecular tool for dual substrate specificity (PMID 15654319).
  5-(5-Phospho-D-ribosylaminoformimino)-1-(5-phosphoribosyl)-imidazole-4-carboxamide => N-(5'-Phospho-D-1'-ribulosylformimino)-5-amino-1-(5''-phospho-D-ribosyl)-4-imidazolecarboxamide; rate law Michaelis-Menten; recombinant; pH 8.5, 25 °C; kcat 0.9 s^-1, Km(5-(5-Phospho-D-ribosylaminoformimino)-1-(5-phosphoribosyl)-imidazole-4-carboxamide) 2.8e-05 M, kcat/Km(5-(5-Phospho-D-ribosylaminoformimino)-1-(5-phosphoribosyl)-imidazole-4-carboxamide) 3e+04 M^-1 s^-1
Thermotoga maritima: 1-(5-phosphoribosyl)-5-[(5-phosphoribosylamino)methylideneamino]imidazole-4-carboxamide isomerase (EC 5.3.1.16), hisA (Q9X0C7). Source: Two (betaalpha)(8)-barrel enzymes of histidine and tryptophan biosynthesis have similar reaction mechanisms and common strategies for protecting their labile substrates (PMID 12356303).
  5-(5-Phospho-D-ribosylaminoformimino)-1-(5-phosphoribosyl)-imidazole-4-carboxamide => N-(5'-Phospho-D-1'-ribulosylformimino)-5-amino-1-(5''-phospho-D-ribosyl)-4-imidazolecarboxamide; rate law Michaelis-Menten; recombinant; pH 7.5, 25 °C; kcat 0.67 s^-1, Km(5-(5-Phospho-D-ribosylaminoformimino)-1-(5-phosphoribosyl)-imidazole-4-carboxamide) 6e-07 M, kcat/Km(5-(5-Phospho-D-ribosylaminoformimino)-1-(5-phosphoribosyl)-imidazole-4-carboxamide) 1.1e+06 M^-1 s^-1
  5-(5-Phospho-D-ribosylaminoformimino)-1-(5-phosphoribosyl)-imidazole-4-carboxamide => N-(5'-Phospho-D-1'-ribulosylformimino)-5-amino-1-(5''-phospho-D-ribosyl)-4-imidazolecarboxamide; rate law Michaelis-Menten; recombinant; pH 7.5, 37 °C; kcat 1.54 s^-1, kcat/Km(5-(5-Phospho-D-ribosylaminoformimino)-1-(5-phosphoribosyl)-imidazole-4-carboxamide) 2.6e+06 M^-1 s^-1, Km(5-(5-Phospho-D-ribosylaminoformimino)-1-(5-phosphoribosyl)-imidazole-4-carboxamide) 6e-07 M
  5-(5-Phospho-D-ribosylaminoformimino)-1-(5-phosphoribosyl)-imidazole-4-carboxamide => N-(5'-Phospho-D-1'-ribulosylformimino)-5-amino-1-(5''-phospho-D-ribosyl)-4-imidazolecarboxamide; rate law Michaelis-Menten; recombinant; pH 7.5, 80 °C; Km(5-(5-Phospho-D-ribosylaminoformimino)-1-(5-phosphoribosyl)-imidazole-4-carboxamide) 0 to 1e-06 M, kcat 32 s^-1
  5-(5-Phospho-D-ribosylaminoformimino)-1-(5-phosphoribosyl)-imidazole-4-carboxamide => N-(5'-Phospho-D-1'-ribulosylformimino)-5-amino-1-(5''-phospho-D-ribosyl)-4-imidazolecarboxamide